glycine cleavage complex

Organism: Mus musculus
Source: MouseCyc (gene list; steps from MetaCyc)

Identifier: GLYCLEAV-PWY
Synonyms: glycine cleavage system; glycine decarboxylase complex; gcv system; glycine cleavage complex
Pathway class: Glycine Degradation
Part of: glycine biosynthesis II
Expected taxonomic range: Archaea; Eukaryota; Bacteria
Key reactions: glycine decarboxylase
References: PMID 6426463, 9655933, 11286922, 10806386, 12795594, 6469978, 11495998, 6402507, 6790577, 8655478, 1993704, 16450403, 15272174, 12411477, 15791207, 16051266, 1526969, 12702322, 9934985, 3080433, 1993703, 11752427

Summary (from the reference record of this pathway):
General Background

2-oxo acid dehydrogenase complexes convert 2-oxo acids to the corresponding acyl-CoA derivatives and produce NADH and CO2 in an irreversible reaction. Five members of this family are known at present, including the pyruvate dehydrogenase complex (PDHC), the 2-oxoglutarate dehydrogenase complex (OGDHC), the branched-chain α-keto acid dehydrogenase complex (BCDHC), the glycine cleavage complex (GDHC - this pathway), and the acetoin dehydrogenase complex (ADHC). They all function at strategic points in (usually aerobic) catabolic pathways and are subject to stringent control [PMID 9655933].

With the exception of GDHC, the 2-oxo acid dehydrogenase complexes share a common structure. They consist of three main components, namely a 2-oxo acid dehydrogenase (E1), a dihydrolipoamide acyltransferase (E2), and dihydrolipoamide dehydrogenase (E3). In Gram-positive bacteria and mitochondria, the E1 component is a heterodimer composed of two subunits, while in Gram-negative bacteria it is made of a single type of subunit.

In all cases described so far, many copies of each subunit assemble to form the full complex. For example, the Escherichia coli K-12 pyruvate dehydrogenase comprises 24, 24, and 12 units of the E1, E2, and E3 components, respectively. The core of the complex is made of either 24 (Gram-negative bacteria) or 60 (mitochondria) E2 units, which contain the lipoyl active site in the form of lipoyllysine, as well as binding sites for the other two subunits. E1, which contains a thiamin diphosphate cofactor, catalyzes the binding of the 2-oxo acid to the lipoyl group of E2, which then transfers an acyl group (the nature of the acyl group depends on the particular enzyme) to coenzyme A, forming an acyl-CoA. During this transfer, the lipoyl group is reduced to dihydrolipoyl. E3 then transfers the protons to NAD, forming NADH and restoring the dihydrolipoyllysine group back to lipoyllysine.

Cryoelectron microscopy of PDHC from Geobacillus stearothermophilus [PMID 12411477] and ox kidney [PMID 11752427] has revealed that the E2 inner core is surrounded by an outer shell of E1 and E3 components, with the lipoyl domains confined to the annular space between them where they must make successive journeys between the three types of active sites (E1-E3), which are physically far apart [PMID 12795594].

About This Pathway

In eukaryotes the mitochondrial glycine cleavage complex (glycine decarboxylase complex) is a loosely-associated multienzyme complex that catalyzes the oxidative cleavage of glycine to carbon dioxide, ammonia, and a methylene group, in a multistep reaction (in [PMID 15791207]). The methylene group, carried by 5,10-methylenetetrahydropteroyl mono-L-glutamate, enters cellular one-carbon metabolism. In mammals, it is the primary pathway for glycine catabolism [PMID 6402507].

The glycine cleavage complex is composed of four different proteins: the P-protein (EC 1.4.4.2, glycine dehydrogenase (aminomethyl-transferring)); the T-protein (EC 2.1.2.10, aminomethyltransferase); the L-protein (EC 1.8.1.4, dihydrolipoyl dehydrogenase); and the H-protein (lipoyl-carrier protein, a non-enzyme that contains a lipoyl group that interacts successively with the three other components of the complex during the enzymatic reactions. The L-protein (also known as the E3 component) also participates in the pyruvate decarboxylation to acetyl CoA, the 2-oxoglutarate decarboxylation to succinyl-CoA, and the 2-oxoisovalerate decarboxylation to isobutanoyl-CoA multienzyme systems.

In plants, this complex is known as the glycine decarboxylase complex and functions in photorespiration. Its components from the mitochondria of Pisum sativum (pea) leaf have been extensively studied [PMID 3080433] and reviewed in [PMID 11286922]. In vertebrates, the components of the glycine cleavage complex from Gallus gallus (chicken) have been well studied [PMID 1993704, 1526969, 1993703].

The glycine cleavage complex is also present in bacteria as shown here for the Escherichia coli glycine cleavage system [PMID 11495998]. In addition, components of the glycine cleavage complex have been characterized in archaea including the T-protein from Pyrococcus horikoshii [PMID 15272174] and the L-protein from halophilic archaebacteria [PMID 6426463, 8655478] (although the role of the L-protein in glycine metabolism in halophiles is unclear [PMID 8655478]). In yeast, studies have been done on the regulation of genes encoding components of the glycine cleavage complex [PMID 12702322].

In humans, non-ketotic hyperglycinemia results from deficiency-causing mutations in the genes encoding P-protein, or T-protein. This autosomal recessively inherited disorder results in accumulation of large amounts of glycine in body fluids such as plasma and cerebrospinal fluid, causing severe neurological symptoms [PMID 16450403] and in [PMID 16051266]. Mutations in gene DLD that encodes L-protein can result in lipoamide dehydrogenase deficiency, a disease with multiple physiological symptoms and significant morbidity [PMID 9934985].

Crystal structures of the components of the glycine cleavage complex have been determined from plant, animal, and bacterial sources. References include: P-protein [PMID 15791207], T-protein [PMID 15272174, 16051266], L-protein [PMID 10806386], and H-protein [PMID 10806386].

The reactions of the glycine cleavage complex are reversible, and also provide a route for glycine biosynthesis (see MetaCyc pathway glycine biosynthesis II).

Steps:
1. glycine + a [glycine-cleavage complex H protein] N6-[(R)-lipoyl]-L-lysine + H+ <=> a [glycine-cleavage complex H protein] N6-aminomethyldihydrolipoyl-L-lysine + CO2 (EC 1.4.4.2; GCVP-RXN)
   follows step 3
2. a [glycine-cleavage complex H protein] N6-aminomethyldihydrolipoyl-L-lysine + a tetrahydrofolate <=> a [glycine-cleavage complex H protein] N6-dihydrolipoyl-L-lysine + a 5,10-methylenetetrahydrofolate + ammonium (EC 2.1.2.10; GCVT-RXN)
3. a [glycine-cleavage complex H protein] N6-dihydrolipoyl-L-lysine + NAD+ <=> a [glycine-cleavage complex H protein] N6-[(R)-lipoyl]-L-lysine + NADH + H+ (EC 1.8.1.4; RXN-8629)

Genes (3): Gldc, Amt, Dld
